Automatic matches of the figure's words to Homo sapiens gene names (unchecked): PRX, TXNRD1, GCLC, GCLM, G6PD

Caption: Coordinated upregulation of cytoprotective genes occurs as a result of Nrf2 activation. Nrf2-dependent genes identified by microarray are listed in bold italics. These genes function together in the production and utilization of glutathione. Genes involved in cellular uptake of glutathione-constituent amino acids glycine and glutamate are increased. Additionally, the rate-limiting step of glutathione synthesis is the formation of the γ-glutamyl cysteine moiety by γ-glutamyl cysteine ligase. Transcription of both subunits of this enzyme is induced. Moreover, enzymes responsible for glutathione utilization, reduction, and conjugation are all represented in microarray data. Similarly, production and use of the common detoxification enzyme cofactor NADPH is stimulated. The pentose phosphate pathway is a common cellular mechanism whose two main functions are the production of reduction equivalents in the form of NADPH and the production of ribulose-5-phosphate for nucleotide and nucleic acid synthesis. In the case of Nrf2 activation, the pathway is focused on NADPH production, as the fructose-5-phosphate molecules are recycled back to glucose-6-phosphate by transaldolase and transketolase. NADPH also may be synthesized by malic enzyme oxidation of malate to pyruvate. NADPH is the major cofactor used in cellular reductions and is used especially frequently by detoxification enzymes like NQO1, P450s, and GSTs. Furthermore, Nrf2-dependent genes function together to detoxify superoxide, and meanwhile to prevent Fenton chemistry on the SOD-produced intermediate H2O2. This occurs by two methods. First, ferretin sequesters free iron by binding it in the ferric form. Second, catalase, thioredoxin, and peroxiredoxins reduce H2O2 to water. Thus, Nrf2-driven genes reduce superoxide to water and prevent production of hydroxyl radicals. [Modified from Lee et al., 2004 ()].
Paper: The Nrf2/ARE Pathway as a Potential Therapeutic Target in Neurodegenerative Disease. Marcus J. Calkins, et al. Antioxid Redox Signal. 2009 Mar;11(3):497-508. PMC2933570, F1
Pathway figure: Coordinated upregulation of cytoprotective genes occurs as a result of Nrf2 activation
